# WBSCR22, uncharacterized methyltransferase WBSCR22-like (Macaca mulatta)

Lipid-related gene in the LIPID MAPS Proteome Database (LMP015013). Gene ID 720121. UniProt H9FPI7.

Alternate names: uncharacterized methyltransferase WBSCR22;
Map Location: chromosome:3
GO function: methyltransferase activity (IEA)
Domains: Methyltransferase type 11; S-adenosyl-L-methionine-dependent methyltransferase; Uncharacterised protein family, methyltransferase, Williams-Beuren syndrome